Putrescine biosynthesis via L-ornithine pathway in Solanum lycopersicum (Tomato) (Lycopersicon esculentum)

Class: Amine and polyamine biosynthesis

Sub-pathway: putrescine from L-ornithine
Step 1 of 1: Ornithine decarboxylase, gene ODC, UniProt O22616, EC 4.1.1.17
  L-ornithine + H(+) = putrescine + CO2 [RHEA:22964]
  Cofactors: pyridoxal 5'-phosphate
  Regulation: Inhibited by antizyme (AZ) in response to polyamine levels. AZ inhibits the assembly of the functional homodimer by binding to ODC monomers and targeting them for ubiquitin-independent proteolytic destruction by the 26S proteasome.
